6-Methylmercaptopurine (cpd16418) in ModelSEED biochemistry

formula C6H6N4S, charge 0, mass 166.0

Formed in:
- S-Adenosyl-L-methionine + Mercaptopurine <=> S-Adenosyl-homocysteine + H+ + 6-Methylmercaptopurine (rxn11764)
- S-Adenosyl-L-methionine + Thiopurine <=> S-Adenosyl-homocysteine + H+ + 6-Methylmercaptopurine (rxn14313)
Consumed in:
- PRPP + 6-Methylmercaptopurine <=> PPi + 6-Methylthioinosine-5'-monophosphate (rxn11766, EC 2.4.2.8)